17beta-estradiol 17-O-(beta-D-glucuronate)(out) = 17beta-estradiol 17-O-(beta-D-glucuronate)(in)
Rhea reaction RHEA:72691

Left side:
- 17beta-estradiol 17-O-(beta-D-glucuronate) [17β-estradiol 17-glucosiduronate] (outside): CHEBI:82961; formula C24H31O8, charge -1; SMILES C[C@]12CC[C@@H]3c4ccc(O)cc4CC[C@H]3[C@@H]1CC[C@@H]2O[C@@H]1O[C@H](C(=O)[O-])[C@@H](O)[C@H](O)[C@H]1O
Right side:
- 17beta-estradiol 17-O-(beta-D-glucuronate) [17β-estradiol 17-glucosiduronate] (inside): CHEBI:82961; formula C24H31O8, charge -1; SMILES C[C@]12CC[C@@H]3c4ccc(O)cc4CC[C@H]3[C@@H]1CC[C@@H]2O[C@@H]1O[C@H](C(=O)[O-])[C@@H](O)[C@H](O)[C@H]1O
Reaction SMILES (left to right): [H][C@@]12CCC3=C(C=CC(O)=C3)[C@@]1([H])CC[C@]1(C)[C@@H](O[C@@H]3O[C@H](C(=O)[O-])[C@@H](O)[C@H](O)[C@H]3O)CC[C@@]21[H]>>[H][C@@]12CCC3=C(C=CC(O)=C3)[C@@]1([H])CC[C@]1(C)[C@@H](O[C@@H]3O[C@H](C(=O)[O-])[C@@H](O)[C@H](O)[C@H]3O)CC[C@@]21[H]
Status: approved, transport across a membrane, chemically balanced.

Enzymes curated in Swiss-Prot (13 proteins, 4 organisms):
- Homo sapiens (Human): SLCO1B3-SLCO1B7, SLCO1B3-SLCO1B7 readthrough transcript protein (F5H094; experimental; PMID:29248594, PMID:31509437); SLCO1A2, Solute carrier organic anion transporter family member 1A2 (P46721; experimental; PMID:12568656); SLCO4A1, Solute carrier organic anion transporter family member 4A1 (Q96BD0; physiological direction left-to-right; experimental; PMID:19129463); SLCO1B3, Solute carrier organic anion transporter family member 1B3 (Q9NPD5; experimental; PMID:10779507, PMID:12568656, PMID:15159445); SLCO1C1, Solute carrier organic anion transporter family member 1C1 (Q9NYB5; by similarity); SLCO1B1, Solute carrier organic anion transporter family member 1B1 (Q9Y6L6; experimental; PMID:10358072, PMID:10873595, PMID:12196548, PMID:12568656, PMID:15159445, PMID:15970799, PMID:16627748)
- Mus musculus (Mouse): Slco4a1, Solute carrier organic anion transporter family member 4A1 (Q8K078; physiological direction left-to-right; by similarity); Slco1c1, Solute carrier organic anion transporter family member 1C1 (Q9ERB5; experimental; PMID:15166123); Slco1a1, Solute carrier organic anion transporter family member 1A1 (Q9QXZ6; curator inference; PMID:11267661)
- Rattus norvegicus (Rat): Slco1a1, Solute carrier organic anion transporter family member 1A1 (P46720; by similarity); Slco4a1, Solute carrier organic anion transporter family member 4A1 (Q99N01; physiological direction left-to-right; by similarity); Slco1c1, Solute carrier organic anion transporter family member 1C1 (Q9EPZ7; experimental; PMID:12923172, PMID:17667996, PMID:19819953)
- Macaca fascicularis (Crab-eating macaque) (Cynomolgus monkey): SLCO1C1, Solute carrier organic anion transporter family member 1C1 (Q9GMU6; by similarity)

Literature: PMID:11159893, PMID:10358072, PMID:12568656, PMID:31509437, PMID:19819953, PMID:29248594, PMID:12196548, PMID:15970799, PMID:10873595
